The Phage P22 Injectisome (P22 Injectisome) Family (TC 1.K.4)
============================================================

Transporter Classification Database family. Class 1: Channels/Pores; subclass 1.K: .

The Phage P22 Injectisome (P22 Injectisome) Family

Bacteriophage P22 infects Salmonella enterica by injecting its genetic material through the cell envelope. During infection, a specialized tail needle, gp26 (233aas), is injected into the host, likely piercing a hole in the host cell envelope (Olia et al., 2007). The 2.1-A crystal structure of gp26 reveals a 240-A elongated protein fiber formed by two trimeric coiled-coil domains interrupted by a triple beta-helix. The N terminus of gp26 plugs the portal protein channel, retaining the genetic material inside the virion. The C-terminal tip of the fiber exposes beta-hairpins with hydrophobic tips similar to those seen in class II fusion peptides. The alpha-helical core connecting these two functionally polarized tips presents four trimerization octads with consensus sequence IXXLXXXV. The slender conformation of the gp26 fiber minimizes the surface exposed to solvent, which is consistent with the idea that gp26 traverses the cell envelope lipid bilayers (Olia et al., 2007). Homologues gp26 are found in many phage, and even within large eukaryotic viral proteins where the corresponding sequences can be repeated several times. They are sometimes referred to as 'packaged DNA stabilization proteins'. They are usually between 200 and 300aas in size.

Phage P22 of Salmonella typhimurium ejects four proteins, gp7, gp16, gp20 and gp26. These proteins are ejected from the phage virion into the bacterial cell after absorption. Mutants lacking gp7 or gp20 still eject the other proteins, but gp16- cells do not eject gp7 (Israel, 1977). These four proteins may play a role in DNA ejection.

gp20 is a soluble protein of 457 aas with no strikingly hydrophobic regions, but several strong peaks of amphipathicity, three within residues 70-170, and two more at residues 350 and 400 when the angle is set at 100° for an α-helix. gp16 (609 aas) exhibits three N-terminal peaks of hydrophobicity (residues 70-190) plus one C-terminal peak at residue position 550. It is membrane bound and could form the transmembrane channel. gp26 (P35837) is a packaged DNA stabilization protein, and gp7, like gp16 and gp20, is a DNA transfer protein.

gp16 alone forms channels in lipid bilayers that transport fluorescent dyes and DNA (Perez et al. 2009). Moreover, gp7 and gp20 accompany the phage DNA into the E. coli cytoplasm and may be required for DNA cyclization to form circular DNA from linear DNA. All three of these proteins are basic and bind DNA nonspecifically.

The proton motive force is required for DNA entry into the cell, and possibly, the positively charged proteins, coating the DNA, neutralize the negative charges in the DNA, allowing the nucleoprotein complex to enter the cytoplasm by electrophoresis. gp26 may play a role in transport of the complex across the outer membrane, possibly by forming a channel or serving as a receptor.

The generalized reaction catalyzed by the injectisome is:

DNAout (in phage capsid) → DNA (in bacterial cell cytoplasm)